Snf8 (MGI:MGI:1343161)
Organism: Mus musculus
Type: Gene Ontology causal activity model

Annotated activities:
- Snf8 acts causally upstream of or within regulation of transcription by RNA polymerase II [GO_REF:0000008]
- Snf8 has transcription factor binding [GO_REF:0000008]
Other statements:
- Snf8 (part of transcription regulator complex) [GO_REF:0000008]